RN7SL868P (Homo sapiens): relations recorded in Comparative Toxicogenomics Database

RN7SL868P is affected by testosterone [PMID 33359661].